HCMV UL22A to CCR5-GNB/G-PLCB/G-PKC signaling pathway
KEGG network element N00429, Homo sapiens
Type: Pathogen

[Definition]
UL22A -| CCL5

[Steps]
1. UL22A inhibits CCL5.

[Perturbants]
K22784 (UL22A)  UL22A; HCMV glycoprotein UL22A

[Genes]
CCL5; C-C motif chemokine ligand 5 (GeneID 6352)

[Network maps]
Chemokine signaling (nt06533)
Human cytomegalovirus (HCMV) (nt06167)

[Pathways]
Human cytomegalovirus infection (hsa05163)
Viral protein interaction with cytokine and cytokine receptor (hsa04061)

[Diseases]
Cytomegalovirus infection (H00368)

[References]
Wang X et al. Sulfation of the Human Cytomegalovirus Protein UL22A Enhances Binding to the Chemokine RANTES. Angew Chem Int Ed Engl 56:8490-8494 (2017) doi:10.1002/anie.201703059
